Ankyrin repeat protein M1 (gene (REFSEQ) VARIOLA VIRUS; ANKYIN-LIKE PROTEIN, UniProt P33825, HMDBP12430)

Organism: Variola virus human/India/Ind3/1967
Specific function: This protein may be responsible for resistance to alpha-amanitin.
Domains: Ank (PF00023)

Associated metabolites:
alpha-amanitin

References:
PMID 8384129